Published model iMO1056: Purine catabolism
Organism: Pseudomonas aeruginosa PAO1
1 reaction and 1 gene.
The model file names no subsystems; reactions are grouped by the subsystem or pathway that their identifiers have in BiGG, VMH, KEGG or MetaCyc, so a group may be only a fragment of its pathway.

reaction | equation | compartment | EC | gene rule | PMID
ALLTAH: allantoicase | Allantoate + H2O => (-)-Ureidoglycolate + Urea | cytosol | - | alc | -